MNXR117997: reaction in the MetaNetX namespace

Reaction: CO2 (MNXM13) + (9Z)-tricosene (MNXM39635) + an oxidized flavin (MNXM729100) + H2O (WATER) = 15-tetracosenal (MNXM22837) + a reduced flavin (MNXM728238) + O2 (MNXM735438)
Not balanced or not checked.
EC numbers: 1.14.14

The same reaction in each source database:
- MetaCyc RXN-13288: (15Z)-tetracos-15-enal + dioxygen + a reduced [NADPH-hemoprotein reductase] => (9Z)-tricosene + CO2 + an oxidized [NADPH-hemoprotein reductase] + H2O
